Organism: Homo sapiens
EC: 2.3.1.255
Specific function: In complex with NAA15, displays alpha (N-terminal) acetyltransferase activity.

Reactions:
Acetyl-CoA +peptide = N(alpha)-acetylpeptide+ Coenzyme A + peptide = N(alpha)-acetylpeptide (experimental data)

Associated metabolites:
Acetyl-CoA; Coenzyme A

Gene Ontology:
Cellular component: centrosome; Golgi apparatus; nucleus
Molecular function: peptide alpha-N-acetyltransferase activity

Protein: N-alpha-acetyltransferase 11 (gene NAA11, UniProt Q9BSU3, HMDBP11844, locus 4q21.21); also called N-terminal acetyltransferase complex ARD1 subunit homolog B, NatA catalytic subunit, hARD2